RNA degradosome
KEGG module M00394
Type: Structural complex Pathway ko03018 Comment PNPase trimer : RNase E tetramer : enolase dimer : helicase=4:3:8:8 Reference module
This entry has been withdrawn from the current release.

## Required orthologs, block by block
Step 1: complex of ribonuclease E (rne, K08300) + ATP-dependent RNA helicase RhlB (rhlB, K03732) + enolase 1/2/3 (ENO1_2_3, eno, K01689) + polyribonucleotide nucleotidyltransferase (pnp, PNPT1, K00962) Genes: human ENO1, ENO2, ENO3, PNPT1; budding yeast ENO1, ENO2, ERR3, ERR1, ERR2; Arabidopsis ENO1, ENOC, LOS2, RIF10, AT5G14580; E. coli rne, rhlB, eno, pnp.

## Logical definition
K08300+K03732+K01689+K00962
